Possible Homo sapiens genes, matched automatically to the figure's text: USP14, PSMD3, LAMP1

Caption: A schematic molecular model for PSMD3 in the stabilization of HER2. USP14 is a DUB enzyme that trims ubiquitin (Ub) from substrates. PSMD3 interacts with HER2, which maintains HER2 and HER2 signaling pathways. Loss of PSMD3 function led to destabilization of HER2 and enhanced ubiquitination and association with decreased HER2 level and lysosomal degradation pathway. The major HER2 signaling pathways (AKT and ERK) were inhibited, leading to the inhibition of cell proliferation and the induction of cellular apoptosis.
Paper: Proteasome 26S Subunit, non-ATPase 3 (PSMD3) Regulates Breast Cancer by Stabilizing HER2 from Degradation. Abdulfattah Salah Fararjeh, et al. Cancers (Basel). 2019 Apr;11(4):527. PMC6549480, F7
Pathway figure: A schematic molecular model for PSMD3 in the stabilization of HER2
